Causal activity model. Organism: Homo sapiens.

1. hormone activity, enabled by UTS2 [PMID 10499587]
   input: UTS2R [PMID 10499587]
   occurs in: extracellular region [PMID 20621933]
   part of: G protein-coupled receptor signaling pathway (part of positive regulation of endothelial cell proliferation) [GO_REF:0000024]
   directly positively regulates (+) step 2 (UTS2R G protein-coupled receptor activity) [PMID 10499587]

2. G protein-coupled receptor activity, enabled by UTS2R [PMID 10499587]
   occurs in: plasma membrane (part of endothelial cell of umbilical vein) [GO_REF:0000024]
   part of: G protein-coupled receptor signaling pathway (part of positive regulation of endothelial cell proliferation) [PMID 41062066]
   indirectly positively regulates (+) step 5 (MAPK3 MAP kinase activity) [PMID 12503613, PMID 24587311]; step 4 (MAPK1 MAP kinase activity) [PMID 12503613, PMID 24587311]; step 3 (MAPK14 MAP kinase activity) [PMID 24587311]

3. MAP kinase activity, enabled by MAPK14 [PMID 7997261]
   occurs in: cytoplasm (part of endothelial cell of umbilical vein) [PMID 7535770]
   part of: p38MAPK cascade (part of positive regulation of endothelial cell proliferation) [PMID 10330143]
   indirectly positively regulates (+) step 6 (CXCL8 cytokine activity) [PMID 24587311]

4. MAP kinase activity, enabled by MAPK1 [PMID 1939237]
   occurs in: cytoplasm (part of endothelial cell of umbilical vein) [PMID 32721402]
   part of: ERK1 and ERK2 cascade (part of positive regulation of endothelial cell proliferation) [PMID 23549785]
   indirectly positively regulates (+) step 6 (CXCL8 cytokine activity) [PMID 24587311]

5. MAP kinase activity, enabled by MAPK3 [PMID 1939237]
   occurs in: cytoplasm (part of endothelial cell of umbilical vein) [GO_REF:0000024]
   part of: ERK1 and ERK2 cascade (part of positive regulation of endothelial cell proliferation) [PMID 18762250, PMID 8226933]
   indirectly positively regulates (+) step 6 (CXCL8 cytokine activity) [PMID 24587311]

6. cytokine activity, enabled by CXCL8 [PMID 12626597]
   occurs in: extracellular region [PMID 24587311]
   part of: positive regulation of endothelial cell proliferation [PMID 12626597]

Gene products: CXCL8, MAPK1, MAPK14, MAPK3, UTS2, UTS2R

Model: UTS2/UTS2R axis stimulates ERK1/ERK2 and p38 signaling, and is involved in IL-8-mediated stimulation of endothelial cell proliferation (Human)